A drug

[Properties]
Formula: C33H33FO6
Exact mass: 544.2261
Mol weight: 544.61

[Efficacy]
Antineoplastic

[Targets]
LTB4R

[Pathways of the targets]
Calcium signaling pathway (hsa04020)
Neuroactive ligand-receptor interaction (hsa04080)

[Class]
Anti-allergic agent
DG01541  Cysteinyl leukotriene receptor antagonist

This drug is Etalocib (USAN).
KEGG drug D04074

[Classification]
Drug groups > Anti-allergic agent > DG01541  Cysteinyl leukotriene receptor antagonist
Target-based classification of drugs > G Protein-coupled receptors > Rhodopsin family > Leukotriene > LTB4R

[Comment]
Inhibits formation of 5-LO, LTB4, LTC4, and thromboxane B2(TxB2), activates PPARgamma nuclear receptors

[Cross-references]
CAS: 161172-51-6
PubChem: 47206030
ChEBI: 187612
LigandBox: D04074
